Selenocysteinyl-tRNA(Sec) biosynthesis in Symbiobacterium thermophilum (strain DSM 24528 / JCM 14929 / IAM 14863 / T)

Class: Aminoacyl-tRNA biosynthesis

Sub-pathway: L-seryl-tRNA(Sec) from L-serine and tRNA(Sec)
Step 1 of 1: Serine--tRNA ligase, gene serS (STH10), UniProt Q67TJ8, EC 6.1.1.11
  tRNA(Ser) + L-serine + ATP = L-seryl-tRNA(Ser) + AMP + diphosphate + H(+) [RHEA:12292]
  tRNA(Sec) + L-serine + ATP = L-seryl-tRNA(Sec) + AMP + diphosphate + H(+) [RHEA:42580]
  Location: Cytoplasm
  Function: Catalyzes the attachment of serine to tRNA(Ser). Is also able to aminoacylate tRNA(Sec) with serine, to form the misacylated tRNA L-seryl-tRNA(Sec), which will be further converted into selenocysteinyl-tRNA(Sec).
  Evidence for the pathway: by sequence model
